quinoline-val-asp(OMe)-CH2-OPH
Oncorhynchus mykiss, Comparative Toxicogenomics Database, MeSH C468548

Interactions in context:
- quinoline-val-asp(OMe)-CH2-OPH inhibits the reaction [Copper results in increased activity of CASP3 protein] (PMID 16672322)
- quinoline-val-asp(OMe)-CH2-OPH inhibits the reaction [Copper results in increased activity of CASP7 protein] (PMID 16672322)
